# LSM1-7-PAT1 complex, variant LSM1A-LSM3A-LSM6A-PAT1
Organism: Arabidopsis thaliana
Complex Portal accession: CPX-1308
Assembly: Heterooctamer

A cytoplasmic complex essential for P-body formation and deadenylation-dependent decapping of mRNA thereby regulating mRNA decay and subsequent degradation by the 5-to-3-prime pathway. Loss of LMS1 subunits leads to a range of severe developmental abnormalities.

Properties: Based on data from mammalian and yeast orthologues the LSM1-7 ring forms first and subsequently binds Pat1 and the relevant mRNA. Arabidopsis has 2 loci for LSM1, LSM3 & LSM6 each and 3 for PAT1 resulting in a large range of variants.

Gene Ontology: P-body (GO:0000932); Lsm1-7-Pat1 complex (GO:1990726); mRNA binding (GO:0003729); deadenylation-dependent decapping of nuclear-transcribed mRNA (GO:0000290)

Components:
1. LSM4 (Sm-like protein LSM4, UniProt F4K4E3), 1 copy
2. PAT1 (Protein PAT1 homolog, UniProt Q0WPK4), 1 copy
3. LSM2 (Sm-like protein LSM2, UniProt Q1H595), 1 copy
4. LSM1A (Sm-like protein LSM1A, UniProt Q945P8), 1 copy
5. LSM5 (Sm-like protein LSM5, UniProt Q9FKB0), 1 copy
6. LSM3A (Sm-like protein LSM3A, UniProt Q9LMN4), 1 copy
7. LSM6A (Sm-like protein LSM6A, UniProt Q9M1Z3), 1 copy
8. LSM7 (Sm-like protein LSM7, UniProt Q9SI54), 1 copy

Evidence: biological system reconstruction evidence based on inference from background scientific knowledge used in manual assertion (ECO:0005547)
References: PMID 25603932, PMID 23620288, PMID 23221597